Reaction: H2O + sn-Glycerol 3-phosphate <-> Phosphate + Glycerol (SABIO-RK)

Plasmodium falciparum: enzyme. Source: Construction and validation of a detailed kinetic model of glycolysis in Plasmodium falciparum (PMID 25693925).
  - H2O + sn-Glycerol 3-phosphate => Phosphate + Glycerol
Solanum lycopersicum: acid phosphatase (EC 3.1.3.2), P83379. Source: Purification and characterization of two secreted purple acid phosphatase isozymes from phosphate-starved tomato (Lycopersicon esculentum) cell cultures (PMID 12473124).
  - sn-Glycerol 3-phosphate + H2O => Glycerol + Phosphate; rate law Michaelis-Menten; pH 5.3, 40 °C; Vmax/Km(sn-Glycerol 3-phosphate) 0.8334 katal M^-1 g^-1, Vmax 0.0042 katal g^-1, Km(sn-Glycerol 3-phosphate) 0.005 M, concentration(sn-Glycerol 3-phosphate) 0 to 0.005 M, specific enz. activity 4.167e-07 to 4.167e-06 katal l^-1